Target: PKIG
Organism: Homo sapiens
Identifier: Q9Y2B9
Protein name: cAMP-dependent protein kinase inhibitor gamma

Regulation collected from pathway and interaction resources:
- AR (Androgen receptor) regulates transcription of PKIG [HTRIdb; PMID 20610535]
- MYCN (N-myc proto-oncogene protein) induces transcription of PKIG [HTRI, HTRIdb, DoRothEA confidence D; PMID 16093321]
- Binding partners, no direction known: DYNLL1 [HINT, HPRD, HuRI; PMID 11978406]; PRKACA [HINT, SPIKE; PMID 17353931, 32707033, 17145710]

Intercellular roles and location: intracellular